(2R,4S)-2-methyl-2,4-dihydroxydihydrofuran-3-one + H2O = (2R,4S)-2-methyltetrahydrofuran-2,3,3,4-tetrol
Rhea reaction RHEA:35159

Left side:
- (2R,4S)-2-methyl-2,4-dihydroxydihydrofuran-3-one: CHEBI:71316; formula C5H8O4, charge 0; SMILES C[C@@]1(O)OC[C@H](O)C1=O
- H2O [water]: CHEBI:15377; formula H2O, charge 0; SMILES O
Right side:
- (2R,4S)-2-methyltetrahydrofuran-2,3,3,4-tetrol: CHEBI:44800; formula C5H10O5, charge 0; SMILES C[C@@]1(O)OC[C@H](O)C1(O)O
Reaction SMILES (left to right): C[C@@]1(O)OC[C@H](O)C1=O.[H]O[H]>>C[C@@]1(O)OC[C@H](O)C1(O)O
Status: approved, chemically balanced.
Cross-references: EcoCyc RXN-10017; MetaCyc RXN-10017

Literature: PMID:15350213
